Mrps34: innate immunity interactions
Curated in InnateDB. Organism: Mus musculus.

Mrps34 interacts with Stat3 (physical association; Mrps34 dna). chromatin immunoprecipitation assays, fibroblast, embryonic fibroblast cell line, PMID 19282476